SynGO synapse annotation of Cacna1d
GO-CAM causal activity model. Organism: Rattus norvegicus.
Rationale: Figure 10, 11: Analysis of the subcellular distribution of L-type Cav1.3 (α1D subunit) calcium channels in hippocampal tissue using a pre-embedding immunogold labelling method revealed postsynaptic expression profiles. Membrane-bound gold was found in association with the postsynaptic density and also at extra-synaptic sites. Immunogold found in association with the PSD was usually located towards the edge of the PSD (Fig. 11A-C). Figure 12: Analysis of the ratio of membrane-bound labelling versus intra-cellular labelling (Fig. 12B) revealed that the proportion of gold bound to the plasma membrane compared to cytoplasmic-bound gold was significantly higher (P<0.05, Bonferroni post hoc comparison) in dendrites smaller than 0.5 μm. The ratio of membrane-bound gold versus cytoplasm-located gold was 3.5 times higher in dendrites with diameters 0.5 μm in diameter. Figure 1, 2: The antibody used is specific against CACNA1D and was verified by the inclusion of preadsorbed antigen during the immunogold labelling protocol. The term "integral component..." was used as the protein has transmembrane domains (For reference, see Uniprot ID P27732 ). Experimental description: Adult male rats (150-200 g) Wistar rats were used for the experimental analyses. Two anti-Cav1.3 antibodies (Millipore-Chemicon; Alomone Laboratories) raised against the purified peptide sequence (C)DNKVTIDDYQEEAEDKD from amino acids 859-875 of α 1 D subunit of rat brain voltage-gated calcium channel (Accession P27732) were tested and gave identical staining results.

Annotated activities:
1. activity of Cacna1d [cell-based assay, electron microscopy, immunodetection assay: PMID 19665524]
   occurs in: postsynaptic membrane (part of hippocampal formation) [PMID 19665524]

Gene products: Cacna1d